Organism: Rickettsia conorii (strain ATCC VR-613 / Malish 7)

Sub-pathway: L-threonine from L-aspartate
Step 1 of 5: Aspartokinase, gene lysC (RC1164), UniProt Q92GF9, EC 2.7.2.4
  L-aspartate + ATP = 4-phospho-L-aspartate + ADP [RHEA:23776]
Step 2 of 5: Aspartate-semialdehyde dehydrogenase, gene asd (RC0430), UniProt Q92IJ0, EC 1.2.1.11
  L-aspartate 4-semialdehyde + phosphate + NADP(+) = 4-phospho-L-aspartate + NADPH + H(+) [RHEA:24284]
  Function: Catalyzes the NADPH-dependent formation of L-aspartate-semialdehyde (L-ASA) by the reductive dephosphorylation of L-aspartyl-4-phosphate.
  Evidence for the pathway: by sequence model

Pathway: L-threonine biosynthesis (amino-acid biosynthesis) in Rickettsia conorii (strain ATCC VR-613 / Malish 7).
